Participants:
- 7alpha,12alpha-dihydroxy-3-oxochol-4-en-24-oate [7α,12α-dihydroxy-3-oxochol-4-en-24-oate]: CHEBI:58803; formula C24H35O5, charge -1; SMILES C[C@H](CCC(=O)[O-])[C@H]1CC[C@H]2[C@@H]3[C@H](O)CC4=CC(=O)CC[C@]4(C)[C@H]3C[C@H](O)[C@]12C
- 12alpha-hydroxy-3-oxochola-4,6-dien-24-oate [12α-hydroxy-3-oxochola-4,6-dien-24-oate]: CHEBI:58804; formula C24H33O4, charge -1; SMILES C[C@H](CCC(=O)[O-])[C@H]1CC[C@H]2[C@@H]3C=CC4=CC(=O)CC[C@]4(C)[C@H]3C[C@H](O)[C@]12C
- H2O [water]: CHEBI:15377; formula H2O, charge 0; SMILES O
Reaction SMILES (left to right): [H][C@@]12CC[C@]([H])([C@H](C)CCC(=O)[O-])[C@@]1(C)[C@@H](O)C[C@@]1([H])[C@@]2([H])[C@H](O)C/C2=C/C(=O)CC[C@@]21C>>[H][C@@]12/C=C\C3=C\C(=O)CC[C@]3(C)[C@@]1([H])C[C@H](O)[C@@]1(C)[C@@]2([H])CC[C@]1([H])[C@H](C)CCC(=O)[O-].[H]O[H]
Status: approved, chemically balanced.

Enzymes curated in Swiss-Prot (1 proteins, 1 organisms):
- Clostridium scindens (strain JCM 10418 / VPI 12708): baiE, Bile acid 7alpha-dehydratase (P19412; physiological direction left-to-right; experimental; PMID:8808760)

Literature: PMID:8808760

These participants make up RHEA:65352: 7alpha,12alpha-dihydroxy-3-oxochol-4-en-24-oate = 12alpha-hydroxy-3-oxochola-4,6-dien-24-oate + H2O
Cross-references: MetaCyc RXN-21336
